Candidate Homo sapiens genes, from OCR of the figure and alias matching: GH1, SLC16A1, SLC4A9, SLC26A2, SLC26A3

Caption: Overview of putative grass-microbiome-rumen crosstalk pathways in China Mongolian plateau lamb grazing plus concentrate supplementary feeding system. The figure illustrates the potential process by which high expression of the rumen microbiome involved in microorganism and CAZyme genes intervened by concentrate and grass leads to carbohydrate degradation into TCA cycle, urea cycle, propionate metabolism, and pantothenate biosynthesis in the rumen. This promotes a shift in rumen epithelial cells specific cell types and the target cell-related SCFAs transport function, and then interacted with host serum B vitamin metabolism, amino acids metabolism, and bile acid pool. Candidate microbes, metabolites, and host genes are highlighted by arrows and ovals of different colors. This figure was drawn by Figdraw (ID: AARPO93483)
Paper: Multiomics insights into rumen microbiome and function in grazing lambs: implications for nutrient absorption and grassland sustainability. Xiuhua Ma, et al. Microbiome. 2026;14(NA). PMC12817819, F6
Pathway figure: Putative grass-microbiome-rumen crosstalk pathways in China Mongolian plateau lamb grazing plus concentrate supplementary feeding system
